MNXR164210: reaction in the MetaNetX namespace

Reaction: 4 a reduced ferredoxin [iron-sulfur] cluster (MNXM169) + 3 H(+) (MNXM1) + O2 (MNXM735438) + 2 3,5-dibromobenzene-1,2-diol (MNXM746116) = 4 an oxidized ferredoxin [iron-sulfur] cluster (MNXM178) + bromide (MNXM740736) + 5-bromo-3-(3,5-dibromo-2-hydroxyphenoxy)benzene-1,2-diol (MNXM818702) + 2 H2O (WATER)
Mass and charge balanced.
EC numbers: 1.14.19.M18

The same reaction in each source database:
- MetaCyc RXN-19117: 2 3,5-dibromocatechol + dioxygen + 4 a reduced ferredoxin [iron-sulfur] cluster + 3 H+ => 5-bromo-3-(3,5-dibromo-2-hydroxyphenoxy)benzene-1,2-diol + 2 H2O + 4 an oxidized ferredoxin [iron-sulfur] cluster + bromide
